A mathematical model

Component GnRH
  GnRH = {0.5 if time >= 0 and time < 4; 0 if time >= 4 and time < 24; 0.5 if time >= 24 and time < 28; 0 if time >= 28 and time < 148; 0.5 if time >= 148 and time < 152; 0 if time >= 152 and time < 157; 0.5 if time >= 157 and time < 161; 0 if time >= 161 and time < 281; 0.5 if time >= 281 and time < 285; 0 if time >= 285 and time < 295; 0.5 if time >= 295 and time < 299; 0 if time >= 299 and time < 419; 0.5 if time >= 419 and time < 424; 0 if time >= 424 and time < 464; 0.5 if time >= 464 and time < 468; 0 if time >= 468 and time < 588}
Component F
  values: F = 1
  d(F)/dtime = kbf * B - kfb * F * GnRH
Component B
  values: B = 0
  d(B)/dtime = kfb * F * GnRH - kbf * B
Component R
  values: R = 2115
  d(R)/dtime = s - (a1 + a2 * B) * R
Component C
  values: C = 0
  d(C)/dtime = (a1 + a2 * B) * R
Component model_parameters
  values: kfb = 19.35 second order rate constant, kbf = 9.91 first order rate constant, a1 = 0.0328 first order rate constant, a2 = 0.083 first order rate constant, s = 6.8 first order rate constant

This is A mathematical model of luteinizing hormone release from ovine pituitary cells in perifusion (CellML model).

Publication: PMID 9843750

One of the quintessential characteristics of reproductive hormones is their pulsatile nature. Semi-regular pulses of gonadotropin releasing hormone (GnRH) are secreted from the hypothalamus at varying frequencies, usually about once an hour, and the hormone travels through the portal circulation to the pituitary where it stimulates the release of luteinizing hormone (LH). LH secretion is also often semi-regular and pulsatile, although the presence of high-frequency or continuous GnRH the GnRH-LH relationship is disrupted and LH synthesis is reduced in a process called desensitisation. In turn, reduced concentrations of LH delay follicular development, steroid production and ovulation.
The complexity of the GnRH-LH relationship lends itself to mathematical modelling, with the hope that a theoretical approach can further support experimental results. In the paper described here, Heinze et al. present a mathematical model of luteinizing hormone release from ovine pituitary cells in perifusion. The model consists of a system of nonlinear differential equations and incorporates two different possible mechanisms to account for the observed disruption of the GnRH-LH relationship in the presence of continuous GnRH exposure.
The original publication contains three different mathematical models:
The first represents the core model which describes the basic dynamics of GnRH-receptor binding in the pituitary and the subsequent release of LH. It includes two different possible mechanisms to account for the observed disruption of the GnRH-LH relationship in the presence of continuous GnRH exposure:
a) a desensitised receptor, and
b) a limited, yet replenishable, pool of releasable LH
In the second model the constant addition of LH to the releasable pool is removed such that it becomes exhaustable.
Finally, in the third model the desensitised receptor is removed.
There was good agreement between experimental data and simulation results for all three models. Consideration of the latter two models revealed the desensitised receptor (model 2) had a significant effect on the LH levels. Furthermore, the LH replenishment mechanism also had a significant effect in three of the four scenarios tested.
The complete original paper reference is cited below:
A mathematical model of luteinizing hormone release from ovine pituitary cells in perifusion, K. Heinze, R. W. Keener, and A. R. Midgley, Jr., 1998, American Journal of Physiology , 275, E1061-E1071. (Full text and PDF versions of the article are available to journal subscribers on the American Journal of Physiology website.) PubMed ID: 9843750
The CellML model presented here represents the third model. The other two models have also been coded in CellML and can be downloaded as version 1 and version 1 variant 1 of the model.